histamine degradation
Source: HumanCyc, through Pathway Commons. Organism: Homo sapiens.
These relations were computed from reaction records, so a cited paper may support only one of the underlying steps.

Binary relations derived from the pathway's reactions:
Each of Val-Ile-Tyr, tacrine, diphenhydramine affects HNMT [PMID 8145732, 16168438].
Each of amodiaquine, S-adenosyl-L-homocysteine zwitterion affects HNMT [PMID 8145732].
histaminium is consumed under control of AOC1 [PMID 8144586, 8920635, 9653080, 10344773, 15035803, 19764817]; HNMT [PMID 1711890, 7943261, 8145732, 11566133, 18154359].
S-adenosyl-L-methionine zwitterion is consumed under control of HNMT [PMID 7943261, 8145732, 11566133, 18154359].
imidazole-4-acetaldehyde is used to produce imidazol-4-ylacetate [PMID 2071588].
histaminium is used to produce hydrogen peroxide, imidazole-4-acetaldehyde [PMID 8920635, 9653080, 10344773, 15035803, 19764817]; ammonium [PMID 8920635, 9653080, 10344773, 15035803]; S-adenosyl-L-homocysteine zwitterion [PMID 7943261, 11566133, 18154359]; N(tele)-methylhistaminium [PMID 7943261].
S-adenosyl-L-methionine zwitterion is used to produce S-adenosyl-L-homocysteine zwitterion [PMID 14705, 657528, 1508200, 1556110, 2585022, 2758725 and 350 more]; N(tele)-methylhistaminium.
AOC1 controls production of hydrogen peroxide [PMID 2051998, 3111885, 7040832, 8144586, 8920635, 9119395 and 11 more]; imidazole-4-acetaldehyde [PMID 8144586, 8920635, 9653080, 10344773, 15035803, 19764817]; ammonium [PMID 2051998, 3111885, 7040832, 8144586, 8920635, 9119395 and 10 more].
HNMT controls production of S-adenosyl-L-homocysteine zwitterion [PMID 7943261, 8145732, 11566133, 18154359]; N(tele)-methylhistaminium [PMID 7943261, 8145732].
histaminium reacts with S-adenosyl-L-methionine zwitterion [PMID 7943261, 11566133, 18154359].

Genes (2): AOC1, HNMT
Small molecules (12): N(tele)-methylhistaminium; S-adenosyl-L-homocysteine zwitterion; S-adenosyl-L-methionine zwitterion; Val-Ile-Tyr; ammonium; amodiaquine; diphenhydramine; histaminium; hydrogen peroxide; imidazol-4-ylacetate; imidazole-4-acetaldehyde; tacrine